Unassigned in Escherichia coli O127:H6 str. E2348/69
Subsystem of iE2348C_1286, a genome-scale metabolic model of Escherichia coli O127:H6 str. E2348/69. It holds 27 reactions and 33 genes.

1. Aconitate isomerase (spontaneous) (ACONIs), EC 5.3.3.7
   Trans-Aconitate <=> Cis-Aconitate  (cytosol)
   Genes: none (spontaneous)

2. Trans-aconitate methyltransferase (ACONMT), EC 2.1.1.144
   Trans-Aconitate + S-Adenosyl-L-methionine => E-3-carboxy-2-pentenedioate 6-methyl ester + S-Adenosyl-L-homocysteine  (cytosol)
   Genes: E2348C_RS08790

3. Apolipoprotein N-acyltransferase (phosphatidylethanolamine, periplasm) (ALPATE160pp)
   Applipoprotein + Phosphatidylethanolamine (dihexadecanoyl, n-C16:0) => 2-Acyl-sn-glycero-3-phosphoethanolamine (n-C16:0) + Lipoprotein  (periplasm)
   Genes: E2348C_RS02890 and E2348C_RS09425

4. Apolipoprotein N-acyltransferase (phosphatidylglycerol, periplasm) (ALPATG160pp)
   Applipoprotein + Phosphatidylglycerol (dihexadecanoyl, n-C16:0) => 2-Acyl-sn-glycero-3-phosphoglycerol (n-C16:0) + Lipoprotein  (periplasm)
   Genes: E2348C_RS02890 and E2348C_RS09425

5. Cyanide sulfurtransferase (CYANST), EC 2.8.1.1
   Hydrogen cyanide + Thiosulfate => H+ + Sulfite + Thiocyanate  (cytosol)
   Genes: E2348C_RS19690

6. Catalase (CAT), EC 1.11.1.21, 1.11.1.6
   2 Hydrogen peroxide => 2 H2O + O2  (cytosol)
   Genes: E2348C_RS09935 or E2348C_RS22830 Closed in the default model.

7. Carbamate kinase (CBMKr), EC 2.7.2.2
   ATP + CO2 + Ammonium <=> ADP + Carbamoyl phosphate + 2 H+  (cytosol)
   Genes: E2348C_RS02380 or E2348C_RS01500 or E2348C_RS16770

8. DsbA protein reoxidation reaction (aerobic) (DSBAO1)
   Periplasmic protein disulfide isomerase I (reduced) [periplasm] + Ubiquinone-8 [cytosol] => Periplasmic protein disulfide isomerase I (oxidized) [periplasm] + Ubiquinol-8 [cytosol]
   Genes: E2348C_RS22380 and E2348C_RS06945

9. DsbD reductase (DSBDR)
   Fused thiol:disulfide interchange protein (oxidized) + Reduced thioredoxin => Fused thiol:disulfide interchange protein (reduced) + Oxidized thioredoxin  (cytosol)
   Genes: (E2348C_RS24025 and E2348C_RS15320) or (E2348C_RS24025 and E2348C_RS21890)

10. DsbA protein reoxidation reaction (anaerobic) (DSBAO2)
   Periplasmic protein disulfide isomerase I (reduced) [periplasm] + Menaquinone 8 [cytosol] => Periplasmic protein disulfide isomerase I (oxidized) [periplasm] + Menaquinol 8 [cytosol]
   Genes: E2348C_RS22380 and E2348C_RS06945

11. DsbC:glutathione thiotransferase (DSBCGT)
   Protein disulfide isomerase II (oxidized) + 2 Reduced glutathione => Protein disulfide isomerase II (reduced) + Oxidized glutathione  (periplasm)
   Genes: E2348C_RS16880

12. DsbG:glutathione thiotransferase (DSBGGT)
   Periplasmic disulfide isomerase/thiol-disulphide oxidase (oxidized) + 2 Reduced glutathione => Periplasmic disulfide isomerase/thiol-disulphide oxidase (reduced) + Oxidized glutathione  (periplasm)
   Genes: E2348C_RS02665

13. Choline dehydrogenase (CHOLD), EC 1.1.1.1
   Choline + NAD+ => Betaine aldehyde + H+ + NADH  (cytosol)
   Genes: E2348C_RS01435

14. Betaine-aldehyde dehydrogenase (BETALDHx), EC 1.2.1.8
   Betaine aldehyde + H2O + NAD+ => Glycine betaine + 2 H+ + NADH  (cytosol)
   Genes: E2348C_RS01440

15. Betaine-aldehyde dehydrogenase (BETALDHy), EC 1.2.1.8
   Betaine aldehyde + H2O + NADP+ => Glycine betaine + 2 H+ + NADPH  (cytosol)
   Genes: E2348C_RS01440

16. Flavodoxin reductase (NADPH) (FLDR2)
   2 Flavodoxin semi oxidized + NADPH => 2 Flavodoxin reduced + H+ + NADP+  (cytosol)
   Genes: (E2348C_RS03055 and E2348C_RS22715) or (E2348C_RS16890 and E2348C_RS22715)

17. HCO3 equilibration reaction (HCO3E), EC 4.2.1.1
   CO2 + H2O <=> H+ + Bicarbonate  (cytosol)
   Genes: E2348C_RS00665

18. Glutathione peridoxase (GTHPi_copy1), EC 1.11.1.9
   2 Reduced glutathione + Hydrogen peroxide => Oxidized glutathione + 2 H2O  (cytosol)
   Genes: E2348C_RS09600

19. Glutaredoxin reductase (GRXR), EC 1.8.4.2
   Glutaredoxin (oxidized) + 2 Reduced glutathione => Glutaredoxin (reduced) + Oxidized glutathione  (cytosol)
   Genes: E2348C_RS06165 or E2348C_RS20705 or E2348C_RS09305 or E2348C_RS04500

20. Oxamate transcarbamoylase (OXAMTC), EC 2.1.3.5
   Oxalureate + Phosphate => Carbamoyl phosphate + Oxamate  (cytosol)

21. Phosphonate hydrogenase (periplasm) (PPTHpp)
   H2O + Phosphonate => Hydrogen + Phosphate  (periplasm)
   Genes: E2348C_RS01680

22. Selenophosphate synthase (SELNPS), EC 2.7.9.3
   ATP + H2O + Selenide => AMP + Phosphate + Selenophosphate  (cytosol)
   Genes: E2348C_RS10095

23. Superoxide dismutase (SPODM), EC 1.15.1.1
   2 H+ + 2 Superoxide anion => Hydrogen peroxide + O2  (cytosol)
   Genes: E2348C_RS22635 or E2348C_RS09315 Closed in the default model.

24. Superoxide dismutase (SPODMpp), EC 1.15.1.1
   2 H+ + 2 Superoxide anion => Hydrogen peroxide + O2  (periplasm)
   Genes: E2348C_RS09265 Closed in the default model.

25. Hydrogen peroxide reductase (thioredoxin) (THIORDXi), EC 1.11.1.15, 1.11.1.16
   Hydrogen peroxide + Reduced thioredoxin => 2 H2O + Oxidized thioredoxin  (cytosol)
   Genes: (E2348C_RS14560 and E2348C_RS21890) or (E2348C_RS14560 and E2348C_RS15320) or E2348C_RS09600

26. Uricase (URIC), EC 1.7.3.3
   2 H2O + O2 + Urate => Allantoin + CO2 + Hydrogen peroxide  (cytosol)

27. Flavodoxin reductase (NADPH) (FLDR), EC 1.19.1.1
   Flavodoxin (oxidized) - obsolete + H+ + NADPH => Flavodoxin (reduced) - obsolete + NADP+  (cytosol)
   Genes: (E2348C_RS03055 and E2348C_RS22715) or (E2348C_RS16890 and E2348C_RS22715)

Genes: E2348C_RS08790, E2348C_RS02890, E2348C_RS09425, E2348C_RS01440, E2348C_RS19690, E2348C_RS09935, E2348C_RS22830, E2348C_RS02380, E2348C_RS01500, E2348C_RS16770, E2348C_RS22380, E2348C_RS06945, E2348C_RS24025, E2348C_RS15320, E2348C_RS21890, E2348C_RS16880, E2348C_RS02665, E2348C_RS01435, E2348C_RS03055, E2348C_RS22715, E2348C_RS16890, E2348C_RS00665, E2348C_RS09600, E2348C_RS06165, E2348C_RS20705, E2348C_RS09305, E2348C_RS04500, E2348C_RS01680, E2348C_RS10095, E2348C_RS22635, E2348C_RS09315, E2348C_RS09265, E2348C_RS14560